Automatic matches of the figure's words to Homo sapiens gene names (unchecked): EGFR, FRS2, GRB2, GAB1, BCR, TRAF6, PDK1, PTEN, ATR, ATM, TBK1, TSC2, TSC1, IGF1, IGF1R
Automatic matches of the figure's words to Mus musculus gene names (unchecked): Egfr, Frs2, Grb2, Gab1, ras, Bcr, Traf6, Pdk1, Pten, Atr, Atm, Mtor, Tbk1, Rictor, Tsc2, Tsc1, Igf1, Igf1r

Caption: Upstream activation of the PI3K/Akt signaling pathway. On the one hand, ligands combined with specific RTKs (EGFR, VEGFR and FGFR) can activate class I PI3Ks via RAS; on the other hand, class I PI3Ks can be activated by BCRs through B cell adapters and by GPCRs. The FGFR substrate FRS2 is phosphorylated in combination with GRB2, SOS and GAB1 to activate class I PI3Ks. In addition to being activated by EGFR, class II PI3Ks can be activated by TCRs. While class III PI3Ks are activated by amino acids, total activated PI3K phosphorylates the third carbon of the PIP2 inositol head and transforms it into PIP3 to thereby activate AKT via PDK1 and RAC, and this transformation process can be inhibited by PTEN. In addition, IGF-1 in combination with IGF1R can recruit IRS-1 and class I PI3Ks and then participate in the conversion of PIP2 to PIP3. Moreover, mTORC2 can affect the activity of Akt by affecting the phosphorylation of Akt and then affect downstream mTORC1 via TSC1/2, and both Akt and mTORC1 can be activated by TBK1. Moreover, TRAF6 can affect the activity of Akt by affecting its ubiquitylation. Furthermore, DNA damage can affect Akt via ATM and ATR
Paper: Targeting PI3K/Akt signal transduction for cancer therapy. Yan He, et al. Signal Transduct Target Ther. 2021;6:425. PMC8677728, F1
Pathway figure: Targeting PI3K/Akt signal transduction for cancer therapy
